MNXR179007: TRANS-RXNAVI-27266.ce

Reaction: PMF (MNXM01) [side 1] + ATP (MNXM3) [side 2] = PMF (MNXM01) [side 2] + ATP (MNXM3) [side 1]
Mass and charge balanced. Transport between compartments.
Compounds:
- PMF (MNXM01; mnx:PMF), H, charge 1, SMILES [H+]
- ATP (MNXM3; chebi:30616), C10H12N5O13P3, charge -4, SMILES NC1=NC=NC2=C1N=CN2[C@@H]1O[C@H](COP(=O)([O-])OP(=O)([O-])OP(=O)([O-])[O-])[C@@H](O)[C@H]1O

The same reaction in each source database:
- ModelSEED rxn29791 (TRANS-RXNAVI-27266.ce): ATP [outside] + H+ [inside] = ATP [inside] + H+ [outside]
